Text mining of the figure suggests these Homo sapiens genes: IL36A, IL36B, MYD88

Caption: Receptor signaling pathway and recruitment of IL-1RAcP. Pathways that are activated by IL-36 cytokines via IL-36 receptor (IL 1Rrp2 /IL results in the γ, and IL 36β, IL 36α1R6). TThe binding of IL-36 activation of pro-inflammatory mediators. The binding of the anti-inflammatory ligand IL 36 Ra prevents the recruitment of IL 1 receptor accessory protein (IL-1RAcP) and the pro-inflammatory cascade is absent. TIR, Toll/Interleukin 1 receptor; MyD88, myeloid differentiation primary response 88; IRAKs, interleukin-1 receptor-associated kinases; NFB, nuclear factor “kappa-light-chain-enhancer” of activated B-cells; AP 1, activator protein 1.
Paper: Interleukin-36 in Infectious and Inflammatory Skin Diseases. Anna-Lena Buhl, et al. Front Immunol. 2019;10:1162. PMC6545975, F1
Pathway figure: Receptor signaling pathway and recruitment of IL-1RAcP
